Pathway figure: Crosstalk between mechanistic target of rapamycin signaling pathway and colorectal oncogenic pathways
Paper: Targeting mTOR network in colorectal cancer therapy. Xiao-Wen Wang, et al. World J Gastroenterol. 2014 Apr 21;20(15):4178-4188. PMC3989954, Figure 1
Text mining of the figure suggests these Homo sapiens genes: IGFBP3, IGF1, EGFR, PTEN, MTOR, TSC1, TSC2, PDK1, SGK1, RHEB, RHO, ATG13, EIF4E

Caption: Crosstalk between mechanistic target of rapamycin signaling pathway and colorectal oncogenic pathways. PI3K/AKT and Ras/MAPK pathways are the major upstream mediators of mechanistic target of rapamycin (mTOR) signaling pathway in colorectal cancer. Therapeutic efforts for colorectal cancer targeting mTOR signaling include Rapamycin (or Rapalogs) inhibition as well as mTOR kinase inhibition, plus in combination with blockage of growth factor receptors, and components in upstream pathways such as Raf and PI3K, etc. New players regulating the mTOR pathway such as non-steroidal anti-inflammatory drug (NSAIDs) and metformin merit further investigation. IGF: Insulin like growth factor; SGK1: Serum- and glucocorticoid-induced protein kinase; PRAS40: Proline-rich Akt substrate 40 kDa; TSC1: Tuberous sclerosis-1; TSC2: Tuberous sclerosis-2; AMPK: Adenosine monophosphate-activated protein kinase; eIF4E: Eukaryotic translation initiation factor 4E; RSK1: Ribosomal S6 kinase.
